Pathway figure: CeRNA network mediates the regulatory role of GMCs in the progression of DN through fibrotic pathways
Paper: Research progress on non-coding RNA regulatory networks and targeted therapy in diabetic nephropathy. Xiaxia Wang, et al. Front Endocrinol (Lausanne). 2025;16(NA). PMC12339344, F4
Automatic matches of the figure's words to Homo sapiens gene names (unchecked): SOX6, TGFBR1, SIRT6, LIN28B, HMGA2, FBXW12, KEAP1, USP15, TLR4, BAX, CDH1, NLRP3, MIR578

Caption: The ceRNA network mediates the regulatory role of GMCs in the progression of DN through fibrotic pathways. LncRNA-MEG3 deregulated its inhibition of LIN28B and Egr-1 by adsorbing miR-23c and miR-181a, respectively, leading to the up-regulation of LIN28B and TLR4 expression, which promoted fibrotic and inflammatory responses in DN. Circ_0123996, circ_Luc71 deregulated SOX6 and Tgfbr1 by adsorbing miR-203a-3p and miR-205-5p, respectively, which promoted DN progression through the inflammatory and fibrotic. However, circ_ITCH up-regulated SIRT6 expression and inhibited DN progression by adsorbing miR-33a-5p. In addition, circ_FBXW12, circ_ACTR2, circ_ADAM9, circ_HOMER1, and circ_LRP6 deregulated LIN28B, HMGA2, USP15, SOX6, and SIRT6 expression by adsorbing miR-31-5p, miR-205-5p, miR-545-3p, miR-137, and miR-205, respectively, which deregulated LIN28B, HMGA2, USP15, SOX6 and HMGB1 inhibition, increased the expression of inflammation, OS, and fibrosis-related factors, activated the fibrosis pathway, and regulated DN progression
